# Demyelination
Type: phenotype
Organism: Homo sapiens
Identifier: SIGNOR-PH155

Curated causal relations that act on it:
- IFNG (Interferon gamma) up-regulates Demyelination (phenotype) (indirect).
  Evidence (PMID 24507514; Mus musculus, central nervous system): Beside its wellknown antiviral and proinflammatory action, overexpression of IFN-g in the CNS could participate in demyelination. Transgenic overexpression of IFN-g in the mouse by CNS oligodendrocytes led to chronic demyelination that may be severe
- ROS (stimulus) up-regulates Demyelination (phenotype) (indirect).
  Evidence (PMID 32454942; Homo sapiens): Next to their interaction with adaptive immune cells, activated microglia can secrete cytotoxic cytokines and oxidative products, such as ROS and NO radicals in MS lesions thereby promoting oxidative stress and contributing to myelin destruction
- TNF (Tumor necrosis factor) up-regulates Demyelination (phenotype) (indirect).
  Evidence (PMID 24507514; Homo sapiens): TNF-a is the most comprehensively studied cytokine in both EAE and MS. Most TNF-a overexpressing transgenic animals showed spontaneous pathology, characterized by progressive demyelination and macrophage infiltration
- nitric oxide (small molecule) up-regulates Demyelination (phenotype) (indirect).
  Evidence (PMID 32454942; Homo sapiens): Next to their interaction with adaptive immune cells, activated microglia can secrete cytotoxic cytokines and oxidative products, such as ROS and NO radicals in MS lesions thereby promoting oxidative stress and contributing to myelin destruction
- MYT1L (Myelin transcription factor 1-like protein) down-regulates Demyelination (phenotype) (indirect).
  Evidence (PMID 29397565; Homo sapiens): Myt1L (myelin transcription factor 1-like), mainly expressed in neurons, has been associated with intellectual disability, schizophrenia, and depression. In the present study, we found that Myt1L was expressed in oligodendrocyte lineage cells during myelination and remyelination.
- TNFRSF21 (Tumor necrosis factor receptor superfamily member 21) down-regulates Demyelination (phenotype) (indirect).
  Evidence (PMID 32454942; Homo sapiens): Next to inhibition of sTNF/TNFR1 signaling, specific activation of TNFR2 may hold promise as a new MS therapy. Indeed, TNF promotes proliferation of oligodendrocyte progenitors and remyelination via TNFR2